Relations of Homo sapiens HNF4A-AS1 in Comparative Toxicogenomics Database, through Pathway Commons

HNF4A-AS1 is affected by O-methyleugenol [PMID 32234424]; benzo[a]pyrene [PMID 32234424]; birabresib [PMID 35486664]; perfluorononanoic acid [PMID 32588087].